EC 3.4.21.43: classical-complement-pathway C3/C5 convertase

Other names: C3 convertase; C5 convertase; complement C2
Class: Hydrolases (EC 3.-.-.-) > Acting on peptide bonds (peptidases) (EC 3.4.-.-) > Serine endopeptidases (EC 3.4.21.-)
Reaction catalysed:
- Selective cleavage of Arg-|-Ser bond in complement component C3 alpha-chain to form C3a and C3b, and Arg-|-Xaa bond in complement component C5 alpha-chain to form C5a and C5b
Comments:
- A complex of complement fragments C4b, C2a and C2b.
- Belongs to peptidase family S1.
- Formerly EC 3.4.21.44.
Cofactors recorded on its proteins: Mg(2+) (6), Mn(2+) (6)

Swiss-Prot proteins (6 in 6 organisms):
- Bos taurus (Bovine): C2 (Q3SYW2)
- Gorilla gorilla gorilla (Western lowland gorilla): C2 (Q863A0)
- Homo sapiens (Human): C2 (P06681)
- Mus musculus (Mouse): C2 (P21180)
- Pan troglodytes (Chimpanzee): C2 (Q8SQ74)
- Pongo pygmaeus (Bornean orangutan): C2 (Q8SQ75)
